pyridoxamine:pyruvate aminotransferase
KEGG reaction R01712

## Equation
Pyridoxamine + Pyruvate <=> Pyridoxal + L-Alanine

## Compounds
Pyruvate (C00022, C3H4O3)
L-Alanine (C00041, C3H7NO2)
Pyridoxal (C00250, C8H9NO3)
Pyridoxamine (C00534, C8H12N2O2)

## Substrate-product pairs
Pyruvate / L-Alanine (RC00008)
Pyridoxal / Pyridoxamine (RC00048)

## Pathways
Vitamin B6 metabolism (map00750)
Microbial metabolism in diverse environments (map01120)

## Enzymes
pyridoxamine---pyruvate transaminase (EC 2.6.1.30)

## Orthologs
pyridoxamine---pyruvate transaminase (ppaT, K18608)

## Cross-references
RHEA: 12844
